Relations of Homo sapiens TCF7L2 in Comparative Toxicogenomics Database, through Pathway Commons
This database curates links between chemicals and genes. Its gene-to-gene pairs are inferred by rule, often only because both genes are linked to the same chemical, so the cited papers may not show a direct effect.

TCF7L2 has its expression controlled by NOG [PMID 27188386].
TCF7L2 has its state changed by SLC22A6 [PMID 11756231, 12388633]; SLC22A9 [PMID 11756231, 12388633].
TCF7L2 is affected by 17beta-estradiol [PMID 19167446]; 2,3,7,8-tetrachlorodibenzodioxine [PMID 19770486, 19901195, 34747641]; AH23848 [PMID 19407222]; Aflatoxin B2 alpha [PMID 30157460]; Arsenic Trioxide [PMID 20458559]; Copper [PMID 30911355]; Lactic Acid [PMID 30851411]; N,N-dimethylaniline [PMID 21291235]; N-methyl-4-phenylpyridinium [PMID 24810058, 28801915]; Resveratrol [PMID 21291235]; S-(1,2-dichlorovinyl)-L-cysteine [PMID 33725128]; Selenium [PMID 19244175]; Vitamin E [PMID 19244175]; acrolein [PMID 32699268]; afimoxifene [PMID 19901195]; aflatoxin B1 [PMID 30157460]; all-trans-retinoic acid [PMID 21934132, 33167477]; alpha-pinene [PMID 32699268]; aristolochic acid A [PMID 33212167]; benzo[a]pyrene [PMID 30157460]; benzo[a]pyrene diol epoxide I [PMID 19150397, 20018196, 20382639]; bisphenol A [PMID 31601247]; bortezomib [PMID 17895889]; cadmium atom [PMID 35301059]; carbamazepine [PMID 24752500, 25979313].
TCF7L2 is affected by chelator [PMID 30911355]; cisplatin [PMID 21603599, 27392435]; copper(II) sulfate [PMID 19549813]; curcumin [PMID 19294764]; diclofenac [PMID 24752500]; dicrotophos [PMID 28302478]; diethylstilbestrol [PMID 36621641]; dorsomorphin [PMID 27188386]; formaldehyde [PMID 20655997]; gallic acid [PMID 34408198]; geraniol [PMID 27683099]; indometacin [PMID 11756231]; irinotecan [PMID 18927307]; leflunomide [PMID 24136188, 28988120]; menadione [PMID 31238027]; naphthoquinone [PMID 23811387]; nickel atom [PMID 24768652, 25583101]; ozone [PMID 32699268]; paracetamol [PMID 21420995]; pesticide [PMID 28396702]; protein kinase inhibitor [PMID 28003376]; quercetin [PMID 19440933]; sodium arsenite [PMID 29301061, 29319823, 36209798]; sodium dodecyl sulfate [PMID 31734321]; titanium dioxide [PMID 34973136].
TCF7L2 is affected by trichostatin A [PMID 26272509, 27188386]; valproic acid [PMID 23179753, 24935251, 25979313, 27188386, 28001369, 28853863 and 1 more]; volatile organic compound [PMID 32699268].
TCF7L2 is in a complex with CCND1; CTNNB1 [PMID 17072303, 22699938].